Possible Homo sapiens genes, matched automatically to the figure's text: GRB2, MYC, HMGCR, PTEN, PDK1, HK1, SLC1A5, ENO1, RHEB, TSC2, TSC1

Caption: This schematic summarizes specific oncogenes and tumor suppressor genes that modulate metabolic pathways for tumor progression. PI3K-AKT, mTOR and cMyc pathway are integral to the maintenance of core metabolic functions in normal and cancer cells, while aberrant activation is central to tumor progression and maintenance. GLUT, Glucose transporter; HK1/2, Hexokinase 1/2; PFKM1, phosphofructokinase-M 1; ENO1, Enolase 1; MCT1, Monocarboxylate transporter 1; ACC1, Acetyl-CoA carboxylase; ACLY, ATP Citrate Lyase; HMGCR, HMG-CoA reductase.
Paper: Metabolic Co-dependencies in the Tumor Microenvironment. Prasenjit Dey, et al. Cancer Discov. ;11(5):1067-1081. PMC8102306, F1
Pathway figure: Intrinsic drivers of metabolic pathways
